OptFlux repository model iBif452: Exchnge
Organism: an organism that the file does not name
1 reaction.

Boundary reactions, extraorganism, leaves the system: Acetate_C2H4O2.